Signalling family: IL10 signalling
Organism: Homo sapiens
Source: CellChatDB v2

Ligand -> receptor pairs (+ joins subunits):
- IL10 -> IL10RA+IL10RB (secreted signaling; KEGG: hsa04060)
- IL19 -> IL20RA+IL20RB (secreted signaling; KEGG: hsa04060)
- IL20 -> IL20RA+IL20RB (secreted signaling; KEGG: hsa04060)
- IL24 -> IL20RA+IL20RB (secreted signaling; KEGG: hsa04060)
- IL20 -> IL22RA1+IL20RB (secreted signaling; KEGG: hsa04060)
- IL24 -> IL22RA1+IL20RB (secreted signaling; KEGG: hsa04060)
- IL22 -> IL22RA1+IL10RB (secreted signaling; KEGG: hsa04060)
- IL26 -> IL20RA+IL10RB (secreted signaling; KEGG: hsa04060)

Ligand-side genes: IL10 (Interleukin-10); IL19 (Interleukin-19); IL20 (Interleukin-20); IL22 (Interleukin-22); IL24 (Interleukin-24); IL26 (Interleukin-26)
Receptor genes: IL10RA (Interleukin-10 receptor subunit alpha); IL10RB (Interleukin-10 receptor subunit beta); IL20RA (Interleukin-20 receptor subunit alpha); IL20RB (Interleukin-20 receptor subunit beta); IL22RA1 (Interleukin-22 receptor subunit alpha-1)